# S-adenosyl-L-methionine:L-methionine S-methyltransferase
KEGG reaction R00649

Equation:
S-Adenosyl-L-methionine + L-Methionine <=> S-Adenosyl-L-homocysteine + S-Methyl-L-methionine

Compounds:
S-Adenosyl-L-methionine (C00019, C15H22N6O5S)
S-Adenosyl-L-homocysteine (C00021, C14H20N6O5S)
L-Methionine (C00073, C5H11NO2S)
S-Methyl-L-methionine (C03172, C6H14NO2S)

Substrate-product pairs:
S-Adenosyl-L-methionine / S-Adenosyl-L-homocysteine (RC00003)
L-Methionine / S-Methyl-L-methionine (RC00347)

Pathways:
Sulfur metabolism (map00920)
Microbial metabolism in diverse environments (map01120)

Enzymes:
methionine S-methyltransferase (EC 2.1.1.12)

Orthologs:
methionine S-methyltransferase (mmtN, K28064)

Cross-references:
RHEA: 13764
